A drug

Properties
- Formula: C698H1127N179O204S8
- Exact mass: 15537.1082
- Mol weight: 15547.03
- Type: Peptide
- Sequence: MAPTSSSTKK TQLQLEHLLL DLQMILNGIN NYKNPKLTRM LTFKFYMPKK ATELKHLQCL EEELKPLEEV LNLAQSKNFH LRPRDLISNI NVIVLELKGS ETTFMCEYAD ETATIVEFLN RWITFCQSII STLT (Disulfid bridge: 59-106)

Efficacy
- Antineoplastic, Immunostimulant, Biological response modifier

Targets
- IL2RA (CD25)
- IL2RB (CD122)
- IL2RG (CD132)

Pathways of the targets
- Cytokine-cytokine receptor interaction (hsa04060)
- JAK-STAT signaling pathway (hsa04630)

Interactions
- Drug interaction

Name of this drug: Teceleukin (USAN)
KEGG drug D02749
Also called: Teceleukin (genetical recombination) (JP18); Imunace (TN)

Classification
- Therapeutic category of drugs in Japan > 6  Agents against pathologic organisms and parasites > 63  Biological preparations > 639  Miscellaneous > 6399  Others
- Target-based classification of drugs > Cytokines and receptors > Cytokine receptors > Interleukin receptors > IL2RA (CD25)
- Target-based classification of drugs > Cytokines and receptors > Cytokine receptors > Interleukin receptors > IL2RB (CD122)
- Target-based classification of drugs > Cytokines and receptors > Cytokine receptors > Interleukin receptors > IL2RG (CD132)
- Drugs listed in the Japanese Pharmacopoeia > Chemicals

Comment
- recombinant interleukin 2
- Therapeutic category: 6399
- Product: D02749<JP>

Cross-references
- CAS: 136279-32-8
- PubChem: 47205821
